Pathway: glycolysis
Organism: Xanthomonas oryzae pv. oryzae (strain MAFF 311018)

Class: Carbohydrate degradation

Sub-pathway: D-glyceraldehyde 3-phosphate and glycerone phosphate from D-glucose
Step 2 of 4: Glucose-6-phosphate isomerase, gene pgi (XOO2242), UniProt Q2P380, EC 5.3.1.9
  alpha-D-glucose 6-phosphate = beta-D-fructose 6-phosphate [RHEA:11816]
  Location: Cytoplasm
  Function: Catalyzes the reversible isomerization of glucose-6-phosphate to fructose-6-phosphate.
  Evidence for the pathway: by sequence model

Sub-pathway: D-glyceraldehyde 3-phosphate from glycerone phosphate
Step 1 of 1: Triosephosphate isomerase, gene tpiA (XOO3069), UniProt Q2P0V3, EC 5.3.1.1
  D-glyceraldehyde 3-phosphate = dihydroxyacetone phosphate [RHEA:18585]
  Location: Cytoplasm
  Function: Involved in the gluconeogenesis. Catalyzes stereospecifically the conversion of dihydroxyacetone phosphate (DHAP) to D-glyceraldehyde-3-phosphate (G3P).
  Evidence for the pathway: by sequence model

Sub-pathway: pyruvate from D-glyceraldehyde 3-phosphate
Step 2 of 5: Phosphoglycerate kinase, gene pgk (XOO3215), UniProt Q2P0F7, EC 2.7.2.3
  (2R)-3-phosphoglycerate + ATP = (2R)-3-phospho-glyceroyl phosphate + ADP [RHEA:14801]
  Location: Cytoplasm
  Evidence for the pathway: by sequence model
Step 3 of 5: 2,3-bisphosphoglycerate-dependent phosphoglycerate mutase, gene gpmA (XOO1362), UniProt Q2P5R0, EC 5.4.2.11
  (2R)-2-phosphoglycerate = (2R)-3-phosphoglycerate [RHEA:15901]
  Function: Catalyzes the interconversion of 2-phosphoglycerate and 3-phosphoglycerate.
  Evidence for the pathway: by sequence model
Step 4 of 5: Enolase, gene eno (XOO2814), UniProt Q2P1K8, EC 4.2.1.11
  (2R)-2-phosphoglycerate = phosphoenolpyruvate + H2O [RHEA:10164]
  Cofactors: Mg(2+)
  Location: Cytoplasm. Secreted. Cell surface
  Evidence for the pathway: by sequence model
